EC 1.14.13.59: L-lysine N6-monooxygenase (NADPH) (BRENDA) (part 1 of 2)
Synonyms: EC 13.12.10, IucD, LH, Lysine N(6)-hydroxylase, Lysine N6-hydroxylase, lysine: N6-hydroxylase, lysine:N(6)-hydroxylase, Lysine:N6-hydroxylase, Oxygenase, lysine N6-mono-
BRENDA pathways: aerobactin biosynthesis
KEGG pathways: Biosynthesis of secondary metabolites; Microbial metabolism in diverse environments
MetaCyc pathways: aerobactin biosynthesis; mycobactin biosynthesis

Protein:
- Escherichia coli, Mycolicibacterium smegmatis, Mycolicibacterium smegmatis G, Nocardia farcinica [Macheroux 1993, Marrone 1996, Marrone 1997, Dick 2002, Dick 1999, Robinson 2011, Robinson 2014, Binda 2015]
- containing the structural gene for the enzyme on a multicopy plasmid; Escherichia coli, Escherichia coli EN222 [Plattner 1989]
- gene aerA plasmid-encoded; Escherichia coli, Escherichia coli EN222 [Stehr 1999]
- recombinant enzyme form IucD398, with a deletion of 47 amino acids in the N-terminus; Escherichia coli [Thariath 1993b]
- strain GR143 and EN222, and strain which produce recombinant enzymes; Escherichia coli [Thariath 1993a]
- nbtG (Q5Z1T5); Nocardia farcinica, Nocardia farcinica IFM 10152 [Abdelwahab 2016]

Reaction and mechanism:
- L-lysine + NADPH + H+ + O2 = N6-hydroxy-L-lysine + NADP+ + H2O (reaction mechanism, Cys51 is involved, while Cys31, Cys146, Cys158, and Cys166 are not); Escherichia coli [Dick 2002]
- L-lysine + NADPH + H+ + O2 = N6-hydroxy-L-lysine + NADP+ + H2O (unique mechanism where a rate-limiting and pH-sensitive conformational change occurs in the reductive half-reaction, which affects the efficiency of lysine hydroxylation); Mycolicibacterium smegmatis [Robinson 2014]
- L-lysine + NADPH + H+ + O2 = N6-hydroxy-L-lysine + NADP+ + H2O (via C4a-hydroperoxyflavin intermediate); Nocardia farcinica [Binda 2015]

Natural substrates and products:
- L-Lys + NADPH + O2 -> ? (enzyme catalyzes the first step in aerobactin biosynthesis); Escherichia coli [Thariath 1993a]
- L-lysine + NADH + H+ + O2 -> N6-hydroxy-L-lysine + NAD+ + H2O; Mycolicibacterium smegmatis, Mycolicibacterium smegmatis G, Nocardia farcinica [Robinson 2014, Binda 2015]
- L-lysine + NADPH + H+ + O2 -> N6-hydroxy-L-lysine + NADP+ + H2O; Mycolicibacterium smegmatis, Mycolicibacterium smegmatis G, Nocardia farcinica [Robinson 2014, Binda 2015]
- L-lysine + NADPH + O2 -> N6-hydroxy-L-lysine + NADP+ + H2O; Escherichia coli [Dick 2002]

Substrates and products:
- MbsG is non-specific for reduced pyridine dinucleotide, as it can utilize both NADH and NADPH with similar catalytic efficiency. But MbsG is specific for L-lysine and shows no activity with L-ornithine, 6-amino-1-hexanol, L-arginine, putrescine, and cadaverine; Mycolicibacterium smegmatis, Mycolicibacterium smegmatis G [Robinson 2014]
- NbtG is unable to stabilize the FADOOH intermediate, which results in production of hydrogen peroxide and superoxide. NbtG is also active on D-Lys, although it binds L-Lys with a higher affinity. NbtG can use both NADH and NADPH and is highly uncoupled, producing more superoxide and hydrogen peroxide than hydroxylated Lys. NbtG is highly active in the absence of L-Lys, having about 2fold higher activity with NADPH as compared with NADH. Under these conditions, NbtG functions as an oxidase, as no hydroxylation occurs, overview; Nocardia farcinica [Binda 2015]
- enzyme functions as an oxidase when the activity of MbsG is measured by monitoring oxygen consumption in the absence of L-lysine, oxidizing NADH and NADPH with kcat values of 59 and 49 per min, respectively. Under these conditions, both hydrogen peroxide and superoxide are produced; Mycolicibacterium smegmatis [Robinson 2011]
- in absence of substrate, the enzyme has an NADPH oxidase activity which results in generation of H2O2; Escherichia coli [Macheroux 1993]
- (S)-2-Aminoethyl-L-Cys + NADPH + O2 -> ?; Escherichia coli [Thariath 1993b]
- (S)-2-Aminoethyl-L-Cys + NADPH + O2 -> ? (i.e. L-aminoethylcysteine); Escherichia coli, Escherichia coli EN222 [Plattner 1989]
- 1,5-Diaminopentane + NADPH + O2 -> ?; Escherichia coli [Plattner 1989]
- D-lysine + NADH + H+ + O2 -> N6-hydroxy-D-lysine + NAD+ + H2O; Nocardia farcinica [Binda 2015]
- D-lysine + NADPH + H+ + O2 -> N6-hydroxy-D-lysine + NADP+ + H2O; Nocardia farcinica [Binda 2015]
- DL-4-Selenalysine + NADPH + O2 -> ?; Escherichia coli, Escherichia coli EN222 [Plattner 1989]
- DL-Homocysteine + NADPH + O2 -> ?; Escherichia coli, Escherichia coli EN222 [Plattner 1989]
- DL/DL-Allo-delta-hydroxylysine + NADPH + O2 -> ?; Escherichia coli [Plattner 1989]
- L-Lys + NADH + O2 -> ?; Escherichia coli, Escherichia coli EN222 [Plattner 1989]
- L-Lys + NADH + O2 -> ? (with lower efficiency than NADPH, recombinant enzyme form IucD398, with a deletion of 47 amino acids in the N-terminus); Escherichia coli [Thariath 1993b]
- L-Lys + NADPH + O2 -> N6-Hydroxy-L-Lys + NADP+ + H2O; Escherichia coli [Macheroux 1993, Thariath 1993a, Thariath 1993b]
- L-Lys + NADPH + O2 -> N6-Hydroxy-L-Lys + NADP+ + H2O (specific for NADPH); Escherichia coli, Escherichia coli EN222 [Plattner 1989]
- L-lysine + iodine + O2 -> N6-hydroxy-L-lysine + iodate + H2O (iodine less effective than NADPH for the wild-type enzyme); Escherichia coli, Escherichia coli EN222 [Stehr 1999]
- L-lysine + NADH + H+ + O2 -> N6-hydroxy-L-lysine + NAD+ + H2O; Mycolicibacterium smegmatis [Robinson 2011]
- L-lysine + NADH + H+ + O2 -> N6-hydroxy-L-lysine + NAD+ + H2O (the enzyme displays a 3fold preference for NADPH over NADH. R301 plays a major role in NADPH selectivity by interacting with the 2'-phosphate of the adenine-ribose moiety of NADPH, while E216 plays a role in L-Lys binding and FAD reduction); Nocardia farcinica, Nocardia farcinica IFM 10152 [Abdelwahab 2016]
- L-lysine + NADH + H+ + O2 -> N6-hydroxy-L-lysine + NAD+ + H2O (the hydride transfer is rate-limiting); Mycolicibacterium smegmatis, Mycolicibacterium smegmatis G [Robinson 2014]
- L-lysine + NADPH + H+ + O2 -> N6-hydroxy-L-lysine + NADP+ + H2O; Mycolicibacterium smegmatis [Robinson 2011]
- L-lysine + NADPH + H+ + O2 -> N6-hydroxy-L-lysine + NADP+ + H2O (the enzyme displays a 3fold preference for NADPH over NADH. R301 plays a major role in NADPH selectivity by interacting with the 2'-phosphate of the adenine-ribose moiety of NADPH, while E216 plays a role in L-Lys binding and FAD reduction); Nocardia farcinica, Nocardia farcinica IFM 10152 [Abdelwahab 2016]
- L-lysine + NADPH + H+ + O2 -> N6-hydroxy-L-lysine + NADP+ + H2O (the hydride transfer is rate-limiting); Mycolicibacterium smegmatis, Mycolicibacterium smegmatis G [Robinson 2014]
- L-lysine + NADPH + O2 -> N6-hydroxy-L-lysine + NADP+ + H2O; Escherichia coli [Dick 1999]
- L-lysine + NADPH + O2 -> N6-hydroxy-L-lysine + NADP+ + H2O (NADPH preferred compared to iodine for the wild-type enzyme); Escherichia coli, Escherichia coli EN222 [Stehr 1999]

Cofactors:
- activity measurements with isotopes of NAD(P)H, kinetic isotope effects, overview; Mycolicibacterium smegmatis [Robinson 2014]
- an unexpected protein conformation with a 30° rotation of the NAD(P)H domain with respect to the flavin adenine dinucleotide (FAD) domain precludes binding of the nicotinamide cofactor; Nocardia farcinica [Binda 2015]
- cofactor interactions; Escherichia coli [Marrone 1996]
- FAD; Escherichia coli, Nocardia farcinica [Thariath 1993a, Binda 2015]
- FAD (E216 plays a role in L-Lys binding and FAD reduction); Nocardia farcinica [Abdelwahab 2016]
- FAD (Km: 0.0007 mM); Escherichia coli [Macheroux 1993]
- FAD (Km: 0.005 mM, parent enzyme protein rIucD and genetically engineered forms C51A rIucD, C51A/C158A rIucD and C158A rIucD); Escherichia coli [Marrone 1997]
- FAD (Km: 0.0051 mM); Escherichia coli [Thariath 1993b]
- FAD (binding is very weak); Escherichia coli [Macheroux 1993]
- FAD (binding site includes an unusual proline residue); Escherichia coli [Stehr 1999]
- FAD (contains 0.79 mol FAD per mol of subunit); Escherichia coli [Plattner 1989]
- FAD (dependent on); Mycolicibacterium smegmatis [Robinson 2014]
- FAD (required for activity); Escherichia coli [Dick 2002, Dick 1999]
- FAD (requires FAD); Escherichia coli [Macheroux 1993, Thariath 1993b, Marrone 1996, Marrone 1997]
- FAD (tigtly bound cofactor); Mycolicibacterium smegmatis [Robinson 2011]
- NADH; Mycolicibacterium smegmatis, Nocardia farcinica [Robinson 2011, Robinson 2014, Binda 2015]
- NADH (recombinant enzyme form IucD398, with a deletion of 47 amino acids in the N-terminus); Escherichia coli [Thariath 1993b]
- NADH (the enzyme displays a 3fold preference for NADPH over NADH. R301 plays a major role in NADPH selectivity by interacting with the 2'-phosphate of the adenine-ribose moiety of NADPH); Nocardia farcinica [Abdelwahab 2016]
- NADPH; Mycolicibacterium smegmatis, Nocardia farcinica [Robinson 2011, Robinson 2014, Binda 2015]
- NADPH (required); Escherichia coli [Plattner 1989, Macheroux 1993, Thariath 1993a, Thariath 1993b, Marrone 1996]
- NADPH (required for activity); Escherichia coli [Dick 2002, Dick 1999]
- NADPH (the enzyme displays a 3fold preference for NADPH over NADH. R301 plays a major role in NADPH selectivity by interacting with the 2'-phosphate of the adenine-ribose moiety of NADPH); Nocardia farcinica [Abdelwahab 2016]

Activators (+):
- DL-2,3-Diaminopropionic acid (stimulates, but remains unchanged); Escherichia coli [Plattner 1989]
- DL-2,6-diaminopimelic acid (stimulates, but remains unchanged); Escherichia coli [Plattner 1989]
- L-Orn (stimulates, but remains unchanged); Escherichia coli [Plattner 1989]
- N6-Acetyl-L-Lys (stimulates, but remains unchanged); Escherichia coli [Plattner 1989]

Inhibitors (-):
- enzyme is sensitive to deleterious action of endoproteases trypsin, carboxypeptidase Y, and chymotrypsin, FAD and ADP protect, proteolysis of a C-terminal segment results in loss of enzyme activity; Escherichia coli [Dick 1999]
- number of cysteine residues in wild-type and mutant enzymes accessible for modification with DTNB, overview; Escherichia coli [Dick 2002]
- Carbonylcyanide-m-chlorophenylhydrazone; Escherichia coli [Thariath 1993b]
- Carbonylcyanide-p-fluoromethoxyphenylhydrazone; Escherichia coli [Thariath 1993b]
- Cinnamylidene; Escherichia coli [Thariath 1993b]
- Cl- (above 600 mM, enzyme exists in a reversible inactive conformation); Escherichia coli [Marrone 1996]
- FAD (inhibition of the wild-type and mutant P14G enzymes at very high concentrations); Escherichia coli [Stehr 1999]
- FAD analogs (complete loss of activity after prolonged incubation with 8-chloro-FAD, 8-fluoro-FAD, 8-mercapto-FAD or 8-methoxy-FAD); Escherichia coli [Macheroux 1993]
- L-lysine (substrate inhibition of the wild-type and mutant P14G enzymes); Escherichia coli [Stehr 1999]
- p-chloromercuribenzoate (0.01 mM, 62% inhibition, reversed by dithiothreitol); Escherichia coli [Plattner 1989]

Ki:
- inhibition kinetics; Escherichia coli [Stehr 1999]

KM:
- Michaelis-Menten steady-state kinetics, determined by oxygen consumption assay or L-lysine hydroxylation assay; Nocardia farcinica [Binda 2015]
- analysis of steady-state and rapid reaction conditions using primary and solvent kinetic isotope effects, stopped-flow and steady-state kinetics, overview; Mycolicibacterium smegmatis [Robinson 2014]
- kinetics; Escherichia coli [Stehr 1999]
- 0.0016 mM for FAD (mutant C51A, pH 7.0, 37°C); Escherichia coli [Dick 2002]
- 0.0019 mM for FAD (mutant C146A, pH 7.0, 37°C); Escherichia coli [Dick 2002]
- 0.0021 mM for FAD (mutant C51A/C158A, pH 7.0, 37°C); Escherichia coli [Dick 2002]
- 0.0022 mM for FAD (mutant C166A, pH 7.0, 37°C); Escherichia coli [Dick 2002]
- 0.0025 mM for FAD (mutant C31A, pH 7.0, 37°C); Escherichia coli [Dick 2002]
- 0.0033 mM for FAD (wild-type enzyme, pH 7.0, 37°C); Escherichia coli [Dick 2002]
- 0.0047 mM for FAD (mutant C51A/C166A, pH 7.0, 37°C); Escherichia coli [Dick 2002]
- 0.0056 mM for FAD (mutant C31A/C51A, pH 7.0, 37°C); Escherichia coli [Dick 2002]
- 0.0057 mM for FAD (mutant C158A, pH 7.0, 37°C); Escherichia coli [Dick 2002]
- 0.018 mM for NADH; Escherichia coli [Plattner 1989]
- 0.07 mM for NADPH (parent enzyme protein rIucD and genetically engineered forms C51A rIucD, C51A/C158A rIucD and C158A rIucD); Escherichia coli [Marrone 1997]
- 0.08 mM for NADPH (pH 7.5, 25°C, cosubstrate L-lysine, mutant enzyme M239R, determined by by measuring oxygen consumption); Nocardia farcinica [Abdelwahab 2016]
- 0.09 mM for NADPH (pH 7.5, 25°C, cosubstrate L-lysine, mutant enzyme M239R, determined by by measuring oxygen consumption); Nocardia farcinica [Abdelwahab 2016]
- 0.1 mM for NADPH (recombinant enzyme form IucD398, with a deletion of 47 amino acids in the N-terminus); Escherichia coli [Thariath 1993b]
- 0.105 mM for L-Lys; Escherichia coli [Plattner 1989]
- 0.14 mM for NADPH (pH 7.5, 25°C, cosubstrate L-lysine, wild-type enzyme, determined by by measuring oxygen consumption); Nocardia farcinica [Abdelwahab 2016]
- 0.14 mM for NADPH (pH 7.5, 25°C, recombinant wild-type enzyme, with L-Lys); Nocardia farcinica [Binda 2015]
- 0.2-1 mM for L-lysine (pH 7.5, 25°C); Mycolicibacterium smegmatis [Robinson 2011]
- 0.4 mM for NADH (pH 7.5, 25°C, recombinant wild-type enzyme, with L-Lys); Nocardia farcinica [Binda 2015]
- 0.4 mM for NADPH (pH 7.5, 25°C, cosubstrate L-lysine, mutant enzyme E216Q, determined by by measuring oxygen consumption); Nocardia farcinica [Abdelwahab 2016]
- 0.4 mM for NADPH (pH 7.5, 25°C, cosubstrate L-lysine, wild-type enzyme, determined by by measuring oxygen consumption); Nocardia farcinica [Abdelwahab 2016]
- 0.51 mM for NADPH (pH 7.5, 25°C, recombinant wild-type enzyme, with D-Lys); Nocardia farcinica [Binda 2015]
- 0.7 mM for NADPH (pH 7.5, 25°C, recombinant mutant P238R, L-lysine hydroxylation); Nocardia farcinica [Binda 2015]
- 0.8 mM for NADPH (pH 7.5, 25°C, recombinant mutant P238R, O2 consumption); Nocardia farcinica [Binda 2015]
- 1.1 mM for NADH (pH 7.5, 25°C); Mycolicibacterium smegmatis [Robinson 2011]
- 1.5 mM for NADPH (pH 7.5, 25°C, cosubstrate L-lysine, mutant enzyme R301A, determined by by measuring oxygen consumption); Nocardia farcinica [Abdelwahab 2016]
- 1.6 mM for NADH (pH 7.5, 25°C, recombinant wild-type enzyme, with D-Lys); Nocardia farcinica [Binda 2015]
- 12 mM for L-lysine (pH 7.5, 25°C, with NADPH); Mycolicibacterium smegmatis [Robinson 2014]
- 13 mM for L-lysine (pH 7.5, 25°C, recombinant mutant K64A, with NADPH); Nocardia farcinica [Binda 2015]
- 2.4 mM for L-lysine (pH 7.5, 25°C, with NADH); Mycolicibacterium smegmatis [Robinson 2014]
- 2.4 mM for NADPH (pH 7.5, 25°C); Mycolicibacterium smegmatis [Robinson 2011]
- 2.6 mM for NADPH (pH 7.5, 25°C, cosubstrate L-lysine, mutant enzyme E216Q, determined by by measuring oxygen consumption); Nocardia farcinica [Abdelwahab 2016]
- 40 mM for L-lysine (pH 7.5, 25°C, recombinant mutant K64A, with NADH); Nocardia farcinica [Binda 2015]
- 49 mM for D-Lysine (pH 7.5, 25°C, recombinant mutant K64A, with NADPH); Nocardia farcinica [Binda 2015]
- 62 mM for D-Lysine (pH 7.5, 25°C, recombinant mutant K64A, with NADH); Nocardia farcinica [Binda 2015]

kcat:
- 0.021 s-1 for D-Lysine (pH 7.5, 25°C, recombinant mutant K64A, with NADH); Nocardia farcinica [Binda 2015]
- 0.08 s-1 for L-lysine (pH 7.5, 25°C); Mycolicibacterium smegmatis [Robinson 2011]
- 0.13 s-1 for D-Lysine (pH 7.5, 25°C, recombinant mutant K64A, with NADPH); Nocardia farcinica [Binda 2015]
- 0.146 s-1 for L-lysine (pH 7.5, 25°C, recombinant mutant P238R, with NADPH); Nocardia farcinica [Binda 2015]
- 0.18 s-1 for L-lysine (pH 7.5, 25°C, recombinant mutant K64A, with NADH); Nocardia farcinica [Binda 2015]
- 0.243 s-1 for FAD (mutant C146A, pH 7.0, 37°C); Escherichia coli [Dick 2002]
- 0.305 s-1 for FAD (mutant C166A, pH 7.0, 37°C); Escherichia coli [Dick 2002]
- 0.34 s-1 for L-lysine (pH 7.5, 25°C, recombinant mutant K64A, with NADPH); Nocardia farcinica [Binda 2015]
- 0.351 s-1 for FAD (mutant C31A, pH 7.0, 37°C); Escherichia coli [Dick 2002]
- 0.405 s-1 for FAD (wild-type enzyme, pH 7.0, 37°C); Escherichia coli [Dick 2002]
- 0.425 s-1 for FAD (mutant C158A, pH 7.0, 37°C); Escherichia coli [Dick 2002]
- 0.43 s-1 for L-lysine (pH 7.5, 25°C, with NADH); Mycolicibacterium smegmatis [Robinson 2014]
- 0.543 s-1 for FAD (mutant C51A/C158A, pH 7.0, 37°C); Escherichia coli [Dick 2002]
- 0.55 s-1 for L-lysine (pH 7.5, 25°C, with NADPH); Mycolicibacterium smegmatis [Robinson 2014]
- 0.6 s-1 for O2 (pH 7.5, 25°C, recombinant mutant P238R, with NADPH); Nocardia farcinica [Binda 2015]
- 0.614 s-1 for FAD (mutant C31A/C51A, pH 7.0, 37°C); Escherichia coli [Dick 2002]
- 0.667 s-1 for FAD (mutant C51A, pH 7.0, 37°C); Escherichia coli [Dick 2002]
- 0.7 s-1 for NADPH (pH 7.5, 25°C, cosubstrate L-lysine, mutant enzyme M239R, determined by by measuring oxygen consumption); Nocardia farcinica [Abdelwahab 2016]
- 0.731 s-1 for FAD (mutant C51A/C166A, pH 7.0, 37°C); Escherichia coli [Dick 2002]
- 0.8 s-1 for NADPH (pH 7.5, 25°C, cosubstrate L-lysine, mutant enzyme R301A, determined by by measuring oxygen consumption); Nocardia farcinica [Abdelwahab 2016]
- 0.98 s-1 for NADPH (pH 7.5, 25°C, cosubstrate L-lysine, mutant enzyme M239R, determined by by measuring oxygen consumption); Nocardia farcinica [Abdelwahab 2016]
- 1.08 s-1 for NADPH (pH 7.5, 25°C, cosubstrate L-lysine, wild-type enzyme, determined by by measuring oxygen consumption); Nocardia farcinica [Abdelwahab 2016]
- 1.08 s-1 for NADPH (pH 7.5, 25°C, recombinant wild-type enzyme, with L-Lys); Nocardia farcinica [Binda 2015]
- 1.29 s-1 for NADH (pH 7.5, 25°C, recombinant wild-type enzyme, with L-Lys); Nocardia farcinica [Binda 2015]
- 1.29 s-1 for NADPH (pH 7.5, 25°C, cosubstrate L-lysine, wild-type enzyme, determined by by measuring oxygen consumption); Nocardia farcinica [Abdelwahab 2016]
- 2.4 s-1 for NADPH (pH 7.5, 25°C, cosubstrate L-lysine, mutant enzyme E216Q, determined by by measuring oxygen consumption); Nocardia farcinica [Abdelwahab 2016]
- 2.5 s-1 for NADH (pH 7.5, 25°C, recombinant wild-type enzyme, with D-Lys); Nocardia farcinica [Binda 2015]
- 2.9 s-1 for NADPH (pH 7.5, 25°C, recombinant wild-type enzyme, with D-Lys); Nocardia farcinica [Binda 2015]

kcat/KM:
- 0.00034 mM-1 s-1 for D-Lysine (pH 7.5, 25°C, recombinant mutant K64A, with NADH); Nocardia farcinica [Binda 2015]
- 0.0027 mM-1 s-1 for D-Lysine (pH 7.5, 25°C, recombinant mutant K64A, with NADPH); Nocardia farcinica [Binda 2015]
- 0.0045 mM-1 s-1 for L-lysine (pH 7.5, 25°C, recombinant mutant K64A, with NADH); Nocardia farcinica [Binda 2015]
- 0.026 mM-1 s-1 for L-lysine (pH 7.5, 25°C, recombinant mutant K64A, with NADPH); Nocardia farcinica [Binda 2015]
- 0.026 mM-1 s-1 for NADPH (pH 7.5, 25°C, cosubstrate L-lysine, mutant enzyme R301A, determined by by measuring oxygen consumption); Nocardia farcinica [Abdelwahab 2016]
- 0.046 mM-1 s-1 for L-lysine (pH 7.5, 25°C, with NADPH); Mycolicibacterium smegmatis [Robinson 2014]
- 0.179 mM-1 s-1 for L-lysine (pH 7.5, 25°C, with NADH); Mycolicibacterium smegmatis [Robinson 2014]
- 0.21 mM-1 s-1 for NADPH (pH 7.5, 25°C, recombinant mutant P238R, L-lysine hydroxylation); Nocardia farcinica [Binda 2015]
- 0.545 mM-1 s-1 for NADPH (pH 7.5, 25°C, cosubstrate L-lysine, mutant enzyme R301A, determined by by measuring oxygen consumption); Nocardia farcinica [Abdelwahab 2016]
- 0.79 mM-1 s-1 for NADPH (pH 7.5, 25°C, recombinant mutant P238R, O2 consumption); Nocardia farcinica [Binda 2015]
- 0.94 mM-1 s-1 for NADPH (pH 7.5, 25°C, cosubstrate L-lysine, mutant enzyme E216Q, determined by by measuring oxygen consumption); Nocardia farcinica [Abdelwahab 2016]
- 1.563 mM-1 s-1 for D-Lysine (pH 7.5, 25°C, recombinant wild-type enzyme, with NADH); Nocardia farcinica [Binda 2015]
- 10.7 mM-1 s-1 for NADPH (pH 7.5, 25°C, cosubstrate L-lysine, mutant enzyme M239R, determined by by measuring oxygen consumption); Nocardia farcinica [Abdelwahab 2016]
- 3.225 mM-1 s-1 for L-lysine (pH 7.5, 25°C, recombinant wild-type enzyme, with NADH); Nocardia farcinica [Binda 2015]
- 3.3 mM-1 s-1 for NADPH (pH 7.5, 25°C, cosubstrate L-lysine, wild-type enzyme, determined by by measuring oxygen consumption); Nocardia farcinica [Abdelwahab 2016]
- 5.686 mM-1 s-1 for D-Lysine (pH 7.5, 25°C, recombinant wild-type enzyme, with NADPH); Nocardia farcinica [Binda 2015]
- 5.95 mM-1 s-1 for NADPH (pH 7.5, 25°C, cosubstrate L-lysine, mutant enzyme E216Q, determined by by measuring oxygen consumption); Nocardia farcinica [Abdelwahab 2016]
- 7.7 mM-1 s-1 for NADPH (pH 7.5, 25°C, cosubstrate L-lysine, wild-type enzyme, determined by by measuring oxygen consumption); Nocardia farcinica [Abdelwahab 2016]
- 7.714 mM-1 s-1 for L-lysine (pH 7.5, 25°C, recombinant wild-type enzyme, with NADPH); Nocardia farcinica [Binda 2015]
- 8.9 mM-1 s-1 for NADPH (pH 7.5, 25°C, cosubstrate L-lysine, mutant enzyme M239R, determined by by measuring oxygen consumption); Nocardia farcinica [Abdelwahab 2016]

Specific activity:
- 0.00016 µmol/min/mg (recombinant mutant P14G, with 0.005 mM FAD, and NADPH); Escherichia coli [Stehr 1999]
- 0.0011 µmol/min/mg (recombinant mutant P14G, with 0.005 mM FAD, and iodine); Escherichia coli [Stehr 1999]
- 0.0039 µmol/min/mg (recombinant mutant P14G, with 0.3 mM FAD, and NADPH); Escherichia coli [Stehr 1999]
- 0.028 µmol/min/mg (recombinant mutant P14G, with 0.3 mM FAD, and iodine); Escherichia coli [Stehr 1999]
- 0.168 µmol/min/mg; Escherichia coli [Thariath 1993b]
- 0.189 µmol/min/mg; Escherichia coli [Plattner 1989]
- 0.238 µmol/min/mg; Escherichia coli [Marrone 1996]
- 0.3 µmol/min/mg (recombinant wild-type enzyme, with 0.005 mM FAD, and iodine); Escherichia coli [Stehr 1999]
- 0.444 µmol/min/mg (recombinant wild-type enzyme, with 0.005 mM FAD, and NADPH); Escherichia coli [Stehr 1999]

Function:
- an unexpected protein conformation with a 30° rotation of the NAD(P)H domain with respect to the flavin adenine dinucleotide (FAD) domain precludes binding of the nicotinamide cofactor; Nocardia farcinica [Binda 2015]
- physiological function (Mycobacterium smegmatis G (MbsG) is a flavin-dependent L-lysine monooxygenase involved in the biosynthesis of the siderophore mycobactin, overview); Mycolicibacterium smegmatis [Robinson 2014]
- physiological function (the flavoenzyme catalyzes the NADPH-and oxygen-dependent hydroxylation of lysine, NbtG utilizes NADPH and molecular oxygen to hydroxylate the Nepsilon-atom of L-Lys. NbtG is unable to stabilize the FADOOH intermediate, which results in production of hydrogen peroxide and superoxide. The biosynthesis of the siderophore nocobactin in Nocardia farcinica requires functioning of NbtG); Nocardia farcinica [Binda 2015]

Localisation:
- cytoplasm; Escherichia coli [Thariath 1993b]
- membrane (enzyme from strain EN222 and strain GR143); Escherichia coli [Thariath 1993a]
- soluble; Escherichia coli [Plattner 1989]
- soluble (recombinant enzyme forms); Escherichia coli [Thariath 1993a]

Variants:
- a covalent C51A-dichloropehno indophenol conjugate accomodates FAD in its catalytic function; Escherichia coli [Dick 2002]
- construction of recombinant IucD proteins with modified amino termini by creating three in-frame gene fusions of IucD to the amino-terminal amino acids of the cytoplasmic enzyme beta-galactosidase. Two of these constructs result in the addition of the iucD coding region of a hydrophilic leader sequence of 13 and 30 amino acids. The other construct involves the deletion of the first 47 amino acids of the IucD amino terminus and the addition of 19 amino acids of the amino terminus of beta-galactosidase. Cells expressing any of the three recombinant IucD forms produce soluble N6-hydroxylysine; Escherichia coli [Thariath 1993a]
- C146A (site-directed mutagenesis, unaffected thermal stability, and affinity for L-lysine and FAD compared to the wild-type enzyme); Escherichia coli [Dick 2002]
- C158A (site-directed mutagenesis, unaffected thermal stability, and affinity for L-lysine and FAD compared to the wild-type enzyme); Escherichia coli [Dick 2002]
- C166A (site-directed mutagenesis, unaffected thermal stability, and affinity for L-lysine and FAD compared to the wild-type enzyme); Escherichia coli [Dick 2002]
- C31A (site-directed mutagenesis, unaffected thermal stability, and affinity for L-lysine and FAD compared to the wild-type enzyme); Escherichia coli [Dick 2002]
- C31A/C51A (site-directed mutagenesis, unaffected thermal stability, and affinity for L-lysine and FAD compared to the wild-type enzyme); Escherichia coli [Dick 2002]
- C51A (site-directed mutagenesis, about 2fold increased activity, unaffected thermal stability, and affinity for L-lysine and FAD compared to the wild-type enzyme); Escherichia coli [Dick 2002]
- C51A rlucD (activity of the genetically engineered enzyme forms C51A rIucD, C51A/C158A eIucD is 1.5times that of the parent rIucD. The activity of C158A rIucD is similar to that of the parent enzyme form); Escherichia coli [Marrone 1996]
- C51A/C158A (site-directed mutagenesis, about 2fold increased activity, unaffected thermal stability, and affinity for L-lysine and FAD compared to the wild-type enzyme); Escherichia coli [Dick 2002]
- C51A/C158A rlucD (activity of the genetically engineered enzyme forms C51A rIucD, C51A/C158A eIucD is 1.5times that of the parent rIucD. The activity of C158A rIucD is similar to that of the parent enzyme form); Escherichia coli [Marrone 1996]
- C51A/C166A (site-directed mutagenesis, about 2fold increased activity, unaffected thermal stability, and affinity for L-lysine and FAD compared to the wild-type enzyme); Escherichia coli [Dick 2002]
- E216Q (mutation increases the Km value for L-Lys by 30fold with very little change on the kcat value or in the binding of NAD(P)H); Nocardia farcinica [Abdelwahab 2016]
- K184A (site-directed mutagenesis); Nocardia farcinica [Binda 2015]
- K200A (site-directed mutagenesis); Nocardia farcinica [Binda 2015]
- K202A (site-directed mutagenesis); Nocardia farcinica [Binda 2015]
- K64A (site-directed mutagenesis, the K64A variant support a conserved amino acid substrate binding site among members of the NMO group of enzymes, crystal structure analysis, overview); Nocardia farcinica [Binda 2015]
- M239R (mutation results in high production of hydrogen peroxide and little hydroxylation with no change in coenzyme selectivity); Nocardia farcinica [Abdelwahab 2016]
- P14G (site-directed mutagenesis, requires different reaction conditions for full activity and shows altered cofactor specificity than the wild-type enzyme); Escherichia coli [Stehr 1999]
- P238R (site-directed mutagenesis, substitution of Pro to an Arg at position 238 converts NbtG into a NADPH-specific monooxygenase but increases the Km value for NADPH. The P238R enzyme is as uncoupled as wild-type NbtG); Nocardia farcinica [Binda 2015]
- R301A (mutation causes a 300fold decrease on kcat/Km value with NADPH but no change with NADH); Nocardia farcinica [Abdelwahab 2016]

Subunits:
- comparison of amino acid sequences of enzyme-encoding genes iucD and aerA; Escherichia coli [Stehr 1999]
- tetramer (4 * 50000, SDS-PAGE); Escherichia coli [Plattner 1989]
- tetramer (with time the enzyme aggregates to polytetrameric forms, which is reversible by thiols, the C-terminal segment is important for activity and conformational stability); Escherichia coli [Dick 1999]

Molecular weight:
- 200000 Da (gel filtration); Escherichia coli [Plattner 1989]
- 50000 Da (4 * 50000, SDS-PAGE); Escherichia coli [Plattner 1989]

pH optimum:
- 7 (P14G mutant); Escherichia coli [Stehr 1999]
- 7 (assay at); Escherichia coli [Dick 2002]
- 7.2 (assay at); Escherichia coli [Dick 1999]
- 7.5 (assay at); Mycolicibacterium smegmatis, Nocardia farcinica [Robinson 2014, Abdelwahab 2016, Binda 2015]
- 8 (wild-type enzyme); Escherichia coli [Stehr 1999]

pH range:
- pH-profile of wild-type and mutant P14G enzymes; Escherichia coli [Stehr 1999]
- 5.4-9 (stable higher activity within this range); Mycolicibacterium smegmatis [Robinson 2014]

Temperature optimum:
- 25 °C (assay at); Mycolicibacterium smegmatis, Nocardia farcinica [Robinson 2014, Abdelwahab 2016, Binda 2015]
- 25 °C (assay at with NADPH as cofactor); Escherichia coli [Stehr 1999]
- 37 °C (assay at); Escherichia coli [Dick 2002, Dick 1999]
- 37 °C (assay at with iodine as cofactor); Escherichia coli [Stehr 1999]

References:
[Plattner 1989] Plattner, H.J.; Pfefferle, P.; Romaguera, A.; Waschutza, S.; Dieckman, H. Isolation and some properties of lysine N6-hydroxylase from Escherichia coli strain EN222 (1989), Biol. Met., 2, 1-5.
[Macheroux 1993] Macheroux, P.; Plattner, H.J.; Romaguera, A.; Diekmann, H. FAD and substrate analogs as probes for lysine N6-hydroxylase from Escherichia coli EC 222 (1993), Eur. J. Biochem., 213, 995-1002.
[Thariath 1993a] Thariath, A.; Socha, D.; Valvano, M.A.; Viswanatha, T. Construction and biochemical characterization of recombinant cytoplasmic forms of IucD protein (lysine:N6-hydroxylase) encoded by the pColV-K30 aerobactin gene cluster (1993), J. Bacteriol., 175, 589-596.
[Thariath 1993b] Thariath, A.M.; Fatum, K.L.; Valvano, M.A.; Viswanatha, T. Physico-chemical characterization of a recombinant cytoplasmic form of lysine:N6-hydroxylase (1993), Biochim. Biophys. Acta, 1203, 27-35.
[Marrone 1996] Marrone, L.; Beecroft, M.; Viswanatha, T. Lysine:N6-hydroxylase: cofactor interactions (1996), Bioorg. Chem., 24, 304-317.
[Marrone 1997] Marrone, L.; Viswanatha, T. Effect of selective cysteine --> alanine replacements on the catalytic functions of lysine:N6-hydroxylase (1997), Biochim. Biophys. Acta, 1343, 263-277.
[Dick 2002] Dick, S.; Siemann, S.; Frey, H.E.; Lepock, J.R.; Viswanatha, T. Recombinant lysine:N(6)-hydroxylase: effect of cysteine-->alanine replacements on structural integrity and catalytic competence (2002), Biochim. Biophys. Acta, 1594, 219-233.
[Stehr 1999] Stehr, M.; Smau, L.; Singh, M.; Seth, O.; Macheroux, P.; Ghisla, S.; Diekmann, H. Studies with lysine N6-hydroxylase. Effect of a mutation in the assumed FAD binding site on coenzyme affinities and on lysine hydroxylating activity (1999), Biol. Chem., 380, 47-54.
[Dick 1999] Dick, S.; Marrone, L.; Duewel, H.; Beecroft, M.; McCourt, J.; Viswanatha, T. Lysine: N6-hydroxylase: stability and interaction with ligands (1999), J. Protein Chem., 18, 893-903.
[Robinson 2011] Robinson, R.; Sobrado, P. Substrate binding modulates the activity of Mycobacterium smegmatis G, a flavin-dependent monooxygenase involved in the biosynthesis of hydroxamate-containing siderophores (2011), Biochemistry, 50, 8489-8496.
[Robinson 2014] Robinson, R.M.; Rodriguez, P.J.; Sobrado, P. Mechanistic studies on the flavin-dependent N6-lysine monooxygenase MbsG reveal an unusual control for catalysis (2014), Arch. Biochem. Biophys., 550-551, 58-66 .
[Abdelwahab 2016] Abdelwahab, H.; Robinson, R.; Rodriguez, P.; Adly, C.; El-Sohaimy, S.; Sobrado, P. Identification of structural determinants of NAD(P)H selectivity and lysine binding in lysine N(6)-monooxygenase (2016), Arch. Biochem. Biophys., 606, 180-188 .
[Binda 2015] Binda, C.; Robinson, R.M.; Martin Del Campo, J.S.; Keul, N.D.; Rodriguez, P.J.; Robinson, H.H.; Mattevi, A.; Sobrado, P. An unprecedented NADPH domain conformation in lysine monooxygenase NbtG provides insights into uncoupling of oxygen consumption from substrate hydroxylation (2015), J. Biol. Chem., 290, 12676-12688 .